Reaction: adenosine 5'-phosphosulfate + ATP = ADP
Not balanced or not checked.

The same reaction in each source database:
- ModelSEED: ATP + APS = ADP + H+

Names: adenylyl-sulfate kinase
EC numbers: 2.7.1.25 (adenylyl-sulfate kinase)
Source identifiers: ModelSEED rxn46550
MetaNetX MNXR186937
